Curated chemical-gene interactions, Comparative Toxicogenomics Database
Organism: Mus musculus

Interactions in context:
- the compound inhibits the reaction [Zinc binds to KEAP1 protein] (PMID 15865434)
- 4,4'-dipyridyl disulfide promotes the reaction [the compound inhibits the reaction [Zinc binds to KEAP1 protein]] (PMID 15865434)
- Hydrogen Peroxide promotes the reaction [the compound inhibits the reaction [Zinc binds to KEAP1 protein]] (PMID 15865434)
- sulforaphane promotes the reaction [the compound inhibits the reaction [Zinc binds to KEAP1 protein]] (PMID 15865434)

Compound: 4-(2-pyridylazo)resorcinol (MeSH C028398)
